A lipid-related gene of Caenorhabditis elegans (LIPID MAPS Proteome Database).

GO function: calcium ion binding (IEA)
Domains: EGF-like calcium-binding domain; EGF-like calcium-binding, conserved site; EGF-type aspartate/asparagine hydroxylation site; Epidermal growth factor-like domain; LDLR class B repeat; Low-density lipoprotein (LDL) receptor class A repeat; Low-density lipoprotein (LDL) receptor class A, conserved site; Six-bladed beta-propeller, TolB-like

This is gldi-2, Protein T13C2.6 (Caenorhabditis elegans).